A KEGG ortholog group

## Functional classification
KEGG Orthology (KO) > Not Included in Pathway or Brite > Unclassified: metabolism > Enzymes with EC numbers
Enzymes > 6. Ligases > 6.2  Forming carbon-sulfur bonds > 6.2.1  Acid-thiol ligases > 6.2.1.73  this ortholog

The ortholog described above: L-tryptophan---[L-tryptophyl-carrier protein] ligase
KEGG ortholog K25254
Symbol: ecm13
EC: 6.2.1.73

## Cross-references
COG: COG1020

## References
Zhang C et al. In vitro characterization of echinomycin biosynthesis: formation and hydroxylation of L-tryptophanyl-S-enzyme and oxidation of (2S,3S) beta-hydroxytryptophan. PLoS One 8:e56772 (2013) doi:10.1371/journal.pone.0056772
Watanabe K et al. Total biosynthesis of antitumor nonribosomal peptides in Escherichia coli. Nat Chem Biol 2:423-8 (2006) doi:10.1038/nchembio803
